Caption: Effects of TNP-α on insulin signaling pathways. Insulin signals tyrosine phosphorylation of IRS and activates SOS (Son of Sevenless) and the downstream Erk pathway, leading to transcription and growth. In addition, insulin-stimulated Akt phosphorylation leads to glucose uptake, glycogen synthesis, protein synthesis, cell survival and gene transcription. The binding of TNF-α to its receptor increases SOCS-3 expression and activates serine kinases including INK and IKK, which inhibit IRS tyrosine phosphorylation and activation.
Paper: Effects of Bariatric Surgery on Adipokine-Induced Inflammation and Insulin Resistance. Zeynep Goktas, et al. Front Endocrinol (Lausanne). 2013;4:69. PMC3677351, F2
Pathway figure: TNPA on insulin signaling pathways
